# Gata6 (GATA binding protein 6)

Organism: Mus musculus
Source: TRRUST v2
Content: regulatory links found by sentence-based text mining and checked by hand

Activated targets (8):
- Cdx2 (caudal type homeobox 2): PMID 18655789
- Nkx2-1 (NK2 homeobox 1): PMID 9915795
- Sftpa1 (surfactant associated protein A1): PMID 10625644
- Sftpc (surfactant associated protein C): PMID 11733512
- Spdef (SAM pointed domain containing ets transcription factor): PMID 24472151
- Tnnc1 (troponin C, cardiac/slow skeletal): PMID 8660897
- Ttf1 (transcription termination factor, RNA polymerase I): PMID 9915795
- Wnt7b (WNT family member 7B): PMID 11914369

Repressed targets (4):
- Cav1 (caveolin 1, caveolae protein): PMID 21514437
- Mylk (myosin, light polypeptide kinase): PMID 15550397, 16407417
- Nox1 (NADPH oxidase 1): PMID 21118843
- Shh (sonic hedgehog signaling molecule): PMID 24415953

Targets, direction not stated (3):
- Rbpjl (recombination signal binding protein for immunoglobulin kappa J region-like): PMID 23002247
- Ppp1r14a (protein phosphatase 1, regulatory inhibitor subunit 14A): PMID 25031021
- Bhlha15 (basic helix-loop-helix family, member a15): PMID 23002247
